Gliotoxin
Rattus norvegicus, Comparative Toxicogenomics Database, MeSH D005912

Gliotoxin results in decreased expression of mRNA:
- Cyp2b2, Decr2, Dpys, Ech1, Gjb1, Gnmt, Gstm2, Hal, Mbl1, Sult1b1, Ttpa, Upb1 (PMID 18346771)

Gliotoxin results in increased expression of mRNA:
- Dnajb1, Gadd45a, Ifrd1, Junb, Ppp1r15a (PMID 18346771)

Gliotoxin results in increased activity of protein:
- Casp3 (PMID 20958918)

Interactions in context:
- Gliotoxin results in increased cleavage of and results in increased activity of CASP3 protein (PMID 17466404)
- Mercuric Chloride inhibits the reaction [Gliotoxin results in increased activity of CASP3 protein] (PMID 20958918)
- Gliotoxin results in increased phosphorylation of and results in increased activity of MAPK1 protein (PMID 17466404)
- Gliotoxin results in increased phosphorylation of and results in increased activity of MAPK3 protein (PMID 17466404)
- Gliotoxin results in increased phosphorylation of and results in increased activity of MAPK8 protein (PMID 17466404)

Effects on cell and tissue processes:
- Gliotoxin results in increased positive regulation of apoptotic process, in Hepatic Stellate Cells (PMID 20958918)
